# HDAC4 (histone deacetylase 4)

Organism: Homo sapiens
Source: OmniPath curated transcription factor targets

Targets, with the resources that list them (25):
- CDKN2A (cyclin dependent kinase inhibitor 2A): CollecTRI, TRRUST; PMID 18558095
- MMP13 (matrix metallopeptidase 13): CollecTRI, SIGNOR, TRRUST; PMID 17656568, 19423655
- PTGS2 (prostaglandin-endoperoxide synthase 2): CollecTRI, TRRUST; PMID 18820298
- PTGES (prostaglandin E synthase): CollecTRI, TRRUST; PMID 19115247
- TGIF1 (TGFB induced factor homeobox 1): CollecTRI, TRRUST; PMID 17610967
- VEGFA (vascular endothelial growth factor A): CollecTRI, TRRUST; PMID 19509297
- SMAD4 (SMAD family member 4): CollecTRI, TRRUST; PMID 23817620
- CDKN1A (cyclin dependent kinase inhibitor 1A): CollecTRI, TRRUST; PMID 18632985
- TGIF2 (TGFB induced factor homeobox 2): CollecTRI, TRRUST; PMID 17610967
- IL10 (interleukin 10): CollecTRI, TRRUST; PMID 17610967
- RECK (reversion inducing cysteine rich protein with kazal motifs): CollecTRI, TRRUST; PMID 22781396
- PTPA (protein phosphatase 2 phosphatase activator): CollecTRI, TRRUST; PMID 18045992
- MEF2A (myocyte enhancer factor 2A): CollecTRI, TRRUST; PMID 10748098, 17179159
- CA9 (carbonic anhydrase 9): CollecTRI, TRRUST; PMID 20110259
- HDAC3 (histone deacetylase 3): CollecTRI, TRRUST; PMID 11804585
- HOXB13 (homeobox B13): CollecTRI, NTNU.Curated, SIGNOR, TRRUST; PMID 19013255
- RUNX2 (RUNX family transcription factor 2): CollecTRI, TRRUST; PMID 19509297
- WT1 (WT1 transcription factor): CollecTRI, TRRUST; PMID 18064385
- KLF4 (KLF transcription factor 4): CollecTRI, TRRUST; PMID 21118993
- JUN (Jun proto-oncogene, AP-1 transcription factor subunit): CollecTRI, TRRUST; PMID 10523670
- ATF4 (activating transcription factor 4): CollecTRI, TRRUST; PMID 24308964
- CDH1 (cadherin 1): SIGNOR; PMID 25726523
- VCAM1 (vascular cell adhesion molecule 1): CollecTRI, TRRUST; PMID 19281832
- IL5 (interleukin 5): CollecTRI, NTNU.Curated, TRRUST; PMID 16922677
- SLC2A4 (solute carrier family 2 member 4): CollecTRI, TRRUST; PMID 23899560
